A KEGG ortholog group

## Pathways
  Secondary bile acid biosynthesis (map00121)

## Functional classification
  Enzymes > 1. Oxidoreductases > 1.3  Acting on the CH-CH group of donors > 1.3.1  With NAD+ or NADP+ as acceptor > 1.3.1.116  this ortholog

The ortholog described above: 7beta-hydroxy-3-oxochol-24-oyl-CoA 4-desaturase
KEGG ortholog K15873
Symbol: baiH
EC: 1.3.1.116

## Cross-references
  COG: COG1902 COG1249

## References
  Kang DJ et al. Clostridium scindens baiCD and baiH genes encode stereo-specific 7alpha/7beta-hydroxy-3-oxo-delta4-cholenoic acid oxidoreductases. Biochim Biophys Acta 1781:16-25 (2008) doi:10.1016/j.bbalip.2007.10.008
